Betalains
Homo sapiens, Comparative Toxicogenomics Database, MeSH D050858

Betalains results in decreased expression of mRNA:
- AKT1, CCND1, MTOR (PMID 33522684)

Betalains results in increased expression of mRNA:
- CDKN1A, TP53 (PMID 33522684)

Effects on cell and tissue processes:
- Betalains results in decreased cellular metabolic process, in A549 Cells (PMID 33522684)
- [Betalains affects mitotic cell cycle process] which results in increased G0 to G1 transition, in A549 Cells (PMID 33522684)
- [Betalains affects mitotic cell cycle process] which results in decreased G2/M transition of mitotic cell cycle, in A549 Cells (PMID 33522684)
- Betalains affects mitotic cell cycle process, in A549 Cells (PMID 33522684)
- [Betalains affects mitotic cell cycle process] which results in decreased mitotic S phase, in A549 Cells (PMID 33522684)
